Possible Homo sapiens genes, matched automatically to the figure's text: PRKG2, PRKG1, MAPK14, MAPK3, MAPK8, MAPK11, MAPK13, MAPK12, MAPK1, MAPK9, MAPK10, BRCA1, BRCA2

Caption: The KEGG pathway network. The nodes in network represent genes, and the edges represent the interaction of the two genes in the pathways. The nodes marked as colors in the legend represent differential methylation of the gene in the cancer type or a non-differentiated methylation gene obtained from the pathway. C. Enrichment analysis of prognostic marker candidate gene sets
Paper: An analysis about heterogeneity among cancers based on the DNA methylation patterns. Yang Liu, et al. BMC Cancer. 2019;19:1259. PMC6937830, F6
Pathway figure: The KEGG pathway network
